1-Hexadecanoyl-2-(9Z-octadecenoyl)-sn-glycero-3-pyrophosphate
KEGG compound C13890
Also called: 1-Hexadecanoyl-2-(9Z-octadecenoyl)-sn-glycerol 3-pyrophosphate; 1-Hexadecanoyl-2-(9Z-octadecenoyl)-sn-glycerol 3-diphosphate

Properties
  Formula: C37H72O11P2
  Exact mass: 754.455
  Mol weight: 754.9085

Classification
  Lipids > GP  Glycerophospholipids > GP11 Glyceropyrophosphates > GP1101 Diacylglyceropyrophosphates

Cross-references
  PubChem: 854135
  ChEBI: 34087
  LIPIDMAPS: LMGP11010001
  3DMET: B05671
  NIKKAJI: J2.787.079A
